Reaction: (1R,4R)-Dihydrocarvone <-> (4R,7R)-4-Isopropenyl-7-methyl-2-oxo-oxepanone (SABIO-RK)